purine nucleosides salvage II (plant)

Organism: Arabidopsis thaliana
Source: AraCyc PMN 17

Reaction steps:
[guanine and guanosine salvage III]
1. guanosine + ATP => H+ + GMP + ADP (EC 2.7.1.73; GUANOSINEKIN-RXN)
   no enzyme is linked to this step in the database
[guanine and guanosine salvage II]
2. guanosine + H2O => D-ribofuranose + guanine (EC 3.2.2.1; RXN0-366)
   no enzyme is linked to this step in the database
3. guanine + 5-phospho-α-D-ribose 1-pyrophosphate => GMP + pyrophosphate (EC 2.4.2.8; GUANPRIBOSYLTRAN-RXN)
   enzyme: guanine phosphoribosyltransferase, encoded by HGPT (AT1G71750); evidence: PMID 17635220. Note: The HGPT enzyme is capable of acting on two different purine substrates, guanine and hypoxanthine, with a higher affinity for the former. Similar to related proteins in humans and yeast, this protein does not act on xanthine in vitro [PMID 17635220]. In addition to working on two substrates, it can catalyze reactions in both directions, however, analysis of the recombinant enzyme indicates that it prefers to catalyze the addition of phosphate to guanine and hypoxanthine, rather than the breakdown of guanosine-5'-phosphate and inosine-5'-phosphate [PMID 17635220]. HGPT likely plays a role in purine salvage during plant growth and development. Elevated expression of the HGPT gene and elevated expression and activity of the HGPT protein appear to occur in organs and/or in developmental stages associated with growth or high levels of metabolism [PMID 17635220]. In particular, HGPT appears to play a role in seed germination because mutant plants that lack HGPT have a reduced germination rate [PMID 17635220]. Characterization of a mutant version of HGPT with an altered ATGA-element reveals the potential importance of this region for the formation of the PPi loop [PMID 17635220].
[adenine and adenosine salvage II]
4. H2O + adenosine => D-ribofuranose + adenine (EC 3.2.2.7; ADENOSINE-NUCLEOSIDASE-RXN)
   enzyme: adenosine nucleosidase, encoded by NSH3 (AT5G18860); located in extracellular space, cell wall (sensu Viridiplantae); evidence: PMID 21235647. Note: NSH3 is a extracellular purine nucleosidase that appears to catalyze the hydrolysis of inosine and adenosine [PMID 21235647, 14595688, 15769804]. Although its function has not been confirmed through in vitro assays, the inosine and adenosine hydrolase activities observed in the Arabidopsis thaliana apoplast are almost completely lost in plants lacking NSH3. The enzymatic activity observed in wild type apoplasts yielded a tenfold lower maximal catalytic activity with adenosine than with inosine. Nevertheless, NSH3 may be involved in the salvage of extracellular adenosine created through extracellular ATP signaling. Consistent with that hypothesis, NSH3 transcript levels rise in response to jasmonic acid and wounding, two stimuli that may be linked to extracellular purine metabolism [PMID 21235647].
   enzyme: adenosine nucleosidase, encoded by URH1 (AT2G36310); evidence: PMID 21235647, 19293370. Note: Uridine ribohydrolase, a critical enzyme for uridine degradation, has only been recently cloned from Arabidopsis An in vitro assay with the recombinant protein revealed that uridine is the preferred substrate CITS: [19293370]|.. xanthosine was also somewhat favored with a maximal catalytic activity only about 6-fold lower than for uridine [PMID 21235647]. Inosine was hydrolyzed at a much lower rate, and adenosine was even less effective as a substrate. NSH1/URH1 can also act on methyluridine [PMID 21235647]. Cytidine was not metabolized as a substrate [PMID 19293370]. Arabidopsis NSH1 over-expression mutants have an increased capability to degrade imported uridine. miRNA- repressed mutants had decreased ability to degrade uridine [PMID 19293370].
5. adenine + 5-phospho-α-D-ribose 1-pyrophosphate => AMP + pyrophosphate (EC 2.4.2.7; ADENPRIBOSYLTRAN-RXN)
   enzyme: adenine phosphoribosyltransferase, encoded by AT5G11160, AT4G22570, AT1G80050, AT4G12440
   enzyme: adenine phosphoribosyltransferase, encoded by AT1G27450; evidence: PMID 12010467. Note: The Arabidopsis genome has five adenine phosphoribosyltransferase sequences. APT1, APT2 and APT3 have been cloned, over-expressed, and their catalytic properties characterized. All three isozymes bind adenine efficiently. APT1 is 42-80 times more efficient, judged by Vmax/Km, in metabolizing adenine than that of APT2 and APT3. The three isozymes also metabolize cytokinins. The kinetic properties of the three isozymes suggest they contribute primarily in adenine salvage.

Genes (10): HGPT, NSH3, URH1, APT5, APT3, APT2, APT4, APT1, NSH5, NSH4

Identifier: PWY-5043
Pathway class: Purine Nucleotide Salvage
Sub-pathways: guanine and guanosine salvage III; guanine and guanosine salvage II; adenine and adenosine salvage II
